Organism: Homo sapiens
Source: NetPath pathway

Members (28):
1. AKT1, BAD, CBLB, CLTC, FOXO1, FOXO3, FYN, GSK3A, GSK3B, IL2RG, IL7, IL7R, IRS1, IRS2, JAK1, JAK3, MAP2K1, MAP2K2, MAPK1, MAPK3, PIK3R1, PTK2B, SHC1, STAM, STAT1, STAT3, STAT5A, STAT5B

Category: Interleukin-7 (IL-7)